Pathway: peroxisomal fatty acid beta-oxidation
Organism: Mus musculus (Mouse)

Class: Lipid metabolism

Member: ATP-binding cassette sub-family D member 3, gene Abcd3, UniProt P55096, EC 3.1.2.-, 7.6.2.-
  a long-chain fatty acyl-CoA + H2O => a long-chain fatty acid + CoA + H(+) [RHEA:67680]
  a long-chain fatty acid(in) + ATP + H2O => a long-chain fatty acid(out) + ADP + phosphate + H(+) [RHEA:67684]
  a very long-chain fatty acyl-CoA + H2O => a very long-chain fatty acid + CoA + H(+) [RHEA:67072]
  a very long-chain fatty acid(in) + ATP + H2O => a very long-chain fatty acid(out) + ADP + phosphate + H(+) [RHEA:67080]
  phytanoyl-CoA + H2O => 3,7,11,15-tetramethylhexadecanoate + CoA + H(+) [RHEA:40419]
  3,7,11,15-tetramethylhexadecanoate(in) + ATP + H2O => 3,7,11,15-tetramethylhexadecanoate(out) + ADP + phosphate + H(+) [RHEA:86875]
  pristanoyl-CoA + H2O => 2,6,10,14-tetramethylpentadecanoate + CoA + H(+) [RHEA:40415]
  2,6,10,14-tetramethylpentadecanoate(in) + ATP + H2O => 2,6,10,14-tetramethylpentadecanoate(out) + ADP + phosphate + H(+) [RHEA:67688]
  hexadecanedioyl-CoA + H2O => hexadecanedioate + CoA + H(+) [RHEA:67696]
  hexadecanedioate(in) + ATP + H2O = hexadecanedioate(out) + ADP + phosphate + H(+) [RHEA:67692]
  (5Z,8Z,11Z,14Z,17Z)-eicosapentaenoyl-CoA + H2O => (5Z,8Z,11Z,14Z,17Z)-eicosapentaenoate + CoA + H(+) [RHEA:67712]
  (5Z,8Z,11Z,14Z,17Z)-eicosapentaenoate(in) + ATP + H2O => (5Z,8Z,11Z,14Z,17Z)-eicosapentaenoate(out) + ADP + phosphate + H(+) [RHEA:67708]
  (4Z,7Z,10Z,13Z,16Z,19Z)-docosahexaenoyl-CoA + H2O => (4Z,7Z,10Z,13Z,16Z,19Z)-docosahexaenoate + CoA + H(+) [RHEA:67700]
  (4Z,7Z,10Z,13Z,16Z,19Z)-docosahexaenoate(in) + ATP + H2O => (4Z,7Z,10Z,13Z,16Z,19Z)-docosahexaenoate(out) + ADP + phosphate + H(+) [RHEA:67704]
  docosanoate + CoA + H(+) => docosanoyl-CoA + H2O [RHEA:40783]
  docosanoate(in) + ATP + H2O => docosanoate(out) + ADP + phosphate + H(+) [RHEA:67092]
  tetracosanoyl-CoA + H2O => tetracosanoate + CoA + H(+) [RHEA:40787]
  tetracosanoate(in) + ATP + H2O => tetracosanoate(out) + ADP + phosphate + H(+) [RHEA:67088]
  hexacosanoyl-CoA + H2O => hexacosanoate + CoA + H(+) [RHEA:40791]
  hexacosanoate(in) + ATP + H2O => hexacosanoate(out) + ADP + phosphate + H(+) [RHEA:67084]
  Location: Peroxisome membrane; Multi-pass membrane protein
  Evidence for the pathway: by similarity
Member: 3-ketoacyl-CoA thiolase A, peroxisomal, gene Acaa1a, UniProt Q921H8, EC 2.3.1.16, 2.3.1.155, 2.3.1.9
  a 3-oxoacyl-CoA + CoA => an acyl-CoA + acetyl-CoA [RHEA:21564] PMID:15043762
  acetoacetyl-CoA + CoA => 2 acetyl-CoA [RHEA:21036]
  a very-long-chain 3-oxoacyl-CoA + CoA => a very long-chain fatty acyl-CoA + acetyl-CoA [RHEA:78895]
  3-oxo-triacontanoyl-CoA + CoA => octacosanoyl-CoA + acetyl-CoA [RHEA:85327]
  3-oxooctacosanyol-CoA + CoA => hexacosanoyl-CoA + acetyl-CoA [RHEA:85331]
  3-oxohexacosanoyl-CoA + CoA => tetracosanoyl-CoA + acetyl-CoA [RHEA:78639]
  3-oxotetracosanoyl-CoA + CoA => docosanoyl-CoA + acetyl-CoA [RHEA:78567]
  3-oxo-(17Z)-hexacosenoyl-CoA + CoA => (15Z)-tetracosenoyl-CoA + acetyl-CoA [RHEA:83127]
  3-oxo-(15Z)-tetracosenoyl-CoA + CoA => (13Z)-docosenoyl-CoA + acetyl-CoA [RHEA:83083]
  3-oxo-(6Z,9Z,12Z,15Z,18Z,21Z)-tetracosahexaenoyl-CoA + CoA => (4Z,7Z,10Z,13Z,16Z,19Z)-docosahexaenoyl-CoA + acetyl-CoA [RHEA:39131]
  3-oxo-(6Z,9Z,12Z,15Z,18Z)-tetracosapentaenoyl-CoA + CoA => (4Z,7Z,10Z,13Z,16Z)-docosapentaenoyl-CoA + acetyl-CoA [RHEA:39147]
  a long-chain 3-oxo-fatty acyl-CoA + CoA => a long-chain fatty acyl-CoA + acetyl-CoA [RHEA:78899]
  3-oxodocosanoyl-CoA + CoA => eicosanoyl-CoA + acetyl-CoA [RHEA:78583]
  3-oxoeicosanoyl-CoA + CoA => octadecanoyl-CoA + acetyl-CoA [RHEA:78599]
  3-oxooctadecanoyl-CoA + CoA => hexadecanoyl-CoA + acetyl-CoA [RHEA:35279]
  3-oxohexadecanoyl-CoA + CoA => tetradecanoyl-CoA + acetyl-CoA [RHEA:18161]
  3-oxotetradecanoyl-CoA + CoA => dodecanoyl-CoA + acetyl-CoA [RHEA:31091]
  3-oxo-(13Z)-docosenoyl-CoA + CoA => (11Z)-eicosenoyl-CoA + acetyl-CoA [RHEA:83095]
  3-oxo-(11Z)-eicosenoyl-CoA + CoA => (9Z)-octadecenoyl-CoA + acetyl-CoA [RHEA:83099]
  3-oxo-(9Z-octadecenoyl)-CoA + CoA => (7Z)-hexadecenoyl-CoA + acetyl-CoA [RHEA:47400]
  3-oxo-(7Z-hexadecenoyl)-CoA + CoA => (5Z)-tetradecenoyl-CoA + acetyl-CoA [RHEA:47444]
  3-oxo-(5Z-tetradecenoyl)-CoA + CoA => (3Z)-dodecenoyl-CoA + acetyl-CoA [RHEA:47460]
  3-oxo-(11Z)-docosenoyl-CoA + CoA => (9Z)-eicosenoyl-CoA + acetyl-CoA [RHEA:83331]
  3-oxo-(9Z)-eicosenoyl-CoA + CoA => (7Z)-octadecenoyl-CoA + acetyl-CoA [RHEA:83367]
  3-oxo-(7Z)-octadecenoyl-CoA + CoA => (5Z)-hexadecenoyl-CoA + acetyl-CoA [RHEA:83383]
  3-oxo-(5Z)-hexadecenoyl-CoA + CoA => (3Z)-tetradecenoyl-CoA + acetyl-CoA [RHEA:83399]
  (7Z,10Z,13Z,16Z)-3-oxodocosatetraenoyl-CoA + CoA => (5Z,8Z,11Z,14Z)-eicosatetraenoyl-CoA + acetyl-CoA [RHEA:84391]
  3-oxo-(7Z,10Z,13Z,16Z,19Z)-docosapentaenoyl-CoA + CoA => (5Z,8Z,11Z,14Z,17Z)-eicosapentaenoyl-CoA + acetyl-CoA [RHEA:84311]
  3-oxo-(8Z,11Z,14Z)-eicosatrienoyl-CoA + CoA => (6Z,9Z,12Z)-octadecatrienoyl-CoA + acetyl-CoA [RHEA:84903]
  3-oxo-(8Z,11Z,14Z,17Z)-eicosatetraenoyl-CoA + CoA => (6Z,9Z,12Z,15Z)-octadecatetraenoyl-CoA + acetyl-CoA [RHEA:84835]
  3-oxo-(6Z,9Z,12Z)-octadecatrienoyl-CoA + CoA => (4Z,7Z,10Z)-hexadecatrienoyl-CoA + acetyl-CoA [RHEA:84715]
  3-oxo-(6Z,9Z,12Z,15Z)-octadecatetraenoyl-CoA + CoA => (4Z,7Z,10Z,13Z)-hexadecatetraenoyl-CoA + acetyl-CoA [RHEA:84839]
  3-oxo-(7Z,10Z)-hexadecadienoyl-CoA + CoA => (5Z,8Z)-tetradecadienoyl-CoA + acetyl-CoA [RHEA:84451]
  3-oxo-(7Z,10Z,13Z)-hexadecatrienoyl-CoA + CoA => (5Z,8Z,11Z)-tetradecatrienoyl-CoA + acetyl-CoA [RHEA:84699]
  3-oxo-(8Z,11Z)-tetradecadienoyl-CoA + CoA => (6Z,9Z)-dodecadienoyl-CoA + acetyl-CoA [RHEA:84703]
  a medium-chain 3-oxoacyl-CoA + CoA => a medium-chain fatty acyl-CoA + acetyl-CoA [RHEA:78903]
  3-oxododecanoyl-CoA + CoA => decanoyl-CoA + acetyl-CoA [RHEA:31183]
  3-oxodecanoyl-CoA + CoA => octanoyl-CoA + acetyl-CoA [RHEA:31087]
  3-oxooctanoyl-CoA + CoA => hexanoyl-CoA + acetyl-CoA [RHEA:31203] PMID:15043762
  3-oxohexadecanedioyl-CoA + CoA => tetradecanedioyl-CoA + acetyl-CoA [RHEA:40343]
  Location: Peroxisome
  Evidence for the pathway: curator inference (PMID:15043762)
Member: 3-ketoacyl-CoA thiolase B, peroxisomal, gene Acaa1b, UniProt Q8VCH0, EC 2.3.1.155, 2.3.1.16, 2.3.1.9
  a 3-oxoacyl-CoA + CoA => an acyl-CoA + acetyl-CoA [RHEA:21564] PMID:15043762
  acetoacetyl-CoA + CoA => 2 acetyl-CoA [RHEA:21036]
  a very-long-chain 3-oxoacyl-CoA + CoA => a very long-chain fatty acyl-CoA + acetyl-CoA [RHEA:78895]
  3-oxo-triacontanoyl-CoA + CoA => octacosanoyl-CoA + acetyl-CoA [RHEA:85327]
  3-oxooctacosanyol-CoA + CoA => hexacosanoyl-CoA + acetyl-CoA [RHEA:85331]
  3-oxohexacosanoyl-CoA + CoA => tetracosanoyl-CoA + acetyl-CoA [RHEA:78639]
  3-oxotetracosanoyl-CoA + CoA => docosanoyl-CoA + acetyl-CoA [RHEA:78567]
  3-oxo-(17Z)-hexacosenoyl-CoA + CoA => (15Z)-tetracosenoyl-CoA + acetyl-CoA [RHEA:83127]
  3-oxo-(15Z)-tetracosenoyl-CoA + CoA => (13Z)-docosenoyl-CoA + acetyl-CoA [RHEA:83083]
  3-oxo-(6Z,9Z,12Z,15Z,18Z,21Z)-tetracosahexaenoyl-CoA + CoA => (4Z,7Z,10Z,13Z,16Z,19Z)-docosahexaenoyl-CoA + acetyl-CoA [RHEA:39131]
  3-oxo-(6Z,9Z,12Z,15Z,18Z)-tetracosapentaenoyl-CoA + CoA => (4Z,7Z,10Z,13Z,16Z)-docosapentaenoyl-CoA + acetyl-CoA [RHEA:39147]
  a long-chain 3-oxo-fatty acyl-CoA + CoA => a long-chain fatty acyl-CoA + acetyl-CoA [RHEA:78899]
  3-oxodocosanoyl-CoA + CoA => eicosanoyl-CoA + acetyl-CoA [RHEA:78583]
  3-oxoeicosanoyl-CoA + CoA => octadecanoyl-CoA + acetyl-CoA [RHEA:78599]
  3-oxooctadecanoyl-CoA + CoA => hexadecanoyl-CoA + acetyl-CoA [RHEA:35279]
  3-oxohexadecanoyl-CoA + CoA => tetradecanoyl-CoA + acetyl-CoA [RHEA:18161]
  3-oxotetradecanoyl-CoA + CoA => dodecanoyl-CoA + acetyl-CoA [RHEA:31091]
  3-oxo-(13Z)-docosenoyl-CoA + CoA => (11Z)-eicosenoyl-CoA + acetyl-CoA [RHEA:83095]
  3-oxo-(11Z)-eicosenoyl-CoA + CoA => (9Z)-octadecenoyl-CoA + acetyl-CoA [RHEA:83099]
  3-oxo-(9Z-octadecenoyl)-CoA + CoA => (7Z)-hexadecenoyl-CoA + acetyl-CoA [RHEA:47400]
  3-oxo-(7Z-hexadecenoyl)-CoA + CoA => (5Z)-tetradecenoyl-CoA + acetyl-CoA [RHEA:47444]
  3-oxo-(5Z-tetradecenoyl)-CoA + CoA => (3Z)-dodecenoyl-CoA + acetyl-CoA [RHEA:47460]
  3-oxo-(11Z)-docosenoyl-CoA + CoA => (9Z)-eicosenoyl-CoA + acetyl-CoA [RHEA:83331]
  3-oxo-(9Z)-eicosenoyl-CoA + CoA => (7Z)-octadecenoyl-CoA + acetyl-CoA [RHEA:83367]
  3-oxo-(7Z)-octadecenoyl-CoA + CoA => (5Z)-hexadecenoyl-CoA + acetyl-CoA [RHEA:83383]
  3-oxo-(5Z)-hexadecenoyl-CoA + CoA => (3Z)-tetradecenoyl-CoA + acetyl-CoA [RHEA:83399]
  (7Z,10Z,13Z,16Z)-3-oxodocosatetraenoyl-CoA + CoA => (5Z,8Z,11Z,14Z)-eicosatetraenoyl-CoA + acetyl-CoA [RHEA:84391]
  3-oxo-(7Z,10Z,13Z,16Z,19Z)-docosapentaenoyl-CoA + CoA => (5Z,8Z,11Z,14Z,17Z)-eicosapentaenoyl-CoA + acetyl-CoA [RHEA:84311]
  3-oxo-(8Z,11Z,14Z)-eicosatrienoyl-CoA + CoA => (6Z,9Z,12Z)-octadecatrienoyl-CoA + acetyl-CoA [RHEA:84903]
  3-oxo-(8Z,11Z,14Z,17Z)-eicosatetraenoyl-CoA + CoA => (6Z,9Z,12Z,15Z)-octadecatetraenoyl-CoA + acetyl-CoA [RHEA:84835]
  3-oxo-(6Z,9Z,12Z)-octadecatrienoyl-CoA + CoA => (4Z,7Z,10Z)-hexadecatrienoyl-CoA + acetyl-CoA [RHEA:84715]
  3-oxo-(6Z,9Z,12Z,15Z)-octadecatetraenoyl-CoA + CoA => (4Z,7Z,10Z,13Z)-hexadecatetraenoyl-CoA + acetyl-CoA [RHEA:84839]
  3-oxo-(7Z,10Z)-hexadecadienoyl-CoA + CoA => (5Z,8Z)-tetradecadienoyl-CoA + acetyl-CoA [RHEA:84451]
  3-oxo-(7Z,10Z,13Z)-hexadecatrienoyl-CoA + CoA => (5Z,8Z,11Z)-tetradecatrienoyl-CoA + acetyl-CoA [RHEA:84699]
  3-oxo-(8Z,11Z)-tetradecadienoyl-CoA + CoA => (6Z,9Z)-dodecadienoyl-CoA + acetyl-CoA [RHEA:84703]
  a medium-chain 3-oxoacyl-CoA + CoA => a medium-chain fatty acyl-CoA + acetyl-CoA [RHEA:78903]
  3-oxododecanoyl-CoA + CoA => decanoyl-CoA + acetyl-CoA [RHEA:31183]
  3-oxodecanoyl-CoA + CoA => octanoyl-CoA + acetyl-CoA [RHEA:31087]
  3-oxooctanoyl-CoA + CoA => hexanoyl-CoA + acetyl-CoA [RHEA:31203] PMID:15043762
  3-oxohexadecanedioyl-CoA + CoA => tetradecanedioyl-CoA + acetyl-CoA [RHEA:40343]
  Location: Peroxisome
  Function: Responsible for the thiolytic cleavage of straight chain 3-keto fatty acyl-CoAs (3-oxoacyl-CoAs) (Probable). Plays an important role in fatty acid peroxisomal beta-oxidation (Probable). Catalyzes the cleavage of short, medium, long, and very long straight chain 3-oxoacyl-CoAs (By similarity).
  Evidence for the pathway: curator inference (PMID:15043762)
Member: Peroxisomal acyl-coenzyme A oxidase 1, gene Acox1, UniProt Q9R0H0, EC 1.3.3.6
  a 2,3-saturated acyl-CoA + O2 => a (2E)-enoyl-CoA + H2O2 [RHEA:38959] PMID:11855929, PMID:20195242, PMID:38760332
  a very-long-chain 2,3-saturated fatty acyl-CoA + O2 => a very-long-chain (2E)-enoyl-CoA + H2O2 [RHEA:78847] PMID:11855929, PMID:38760332
  triacontanoyl-CoA + O2 => (2E)-triacontenoyl-CoA + H2O2 [RHEA:85319]
  octacosanoyl-CoA + O2 => (2E)-octacosenoyl-CoA + H2O2 [RHEA:85323]
  hexacosanoyl-CoA + O2 => (2E)-hexacosenoyl-CoA + H2O2 [RHEA:78631]
  tetracosanoyl-CoA + O2 => (2E)-tetracosenoyl-CoA + H2O2 [RHEA:40319]
  (17Z)-hexacosenoyl-CoA + O2 => (2E,17Z)-hexacosadienoyl-CoA + H2O2 [RHEA:83115]
  (15Z)-tetracosenoyl-CoA + O2 => (2E,15Z)-tetracosadienoyl-CoA + H2O2 [RHEA:83047]
  (6Z,9Z,12Z,15Z,18Z)-tetracosapentaenoyl-CoA + O2 => (2E,6Z,9Z,12Z,15Z,18Z)-tetracosahexaenoyl-CoA + H2O2 [RHEA:39135]
  (6Z,9Z,12Z,15Z,18Z,21Z)-tetracosahexaenoyl-CoA + O2 => (2E,6Z,9Z,12Z,15Z,18Z,21Z)-tetracosaheptaenoyl-CoA + H2O2 [RHEA:39119] PMID:11855929, PMID:38760332
  a long-chain 2,3-saturated fatty acyl-CoA + O2 => a long-chain (2E)-enoyl-CoA + H2O2 [RHEA:78851] PMID:20195242
  docosanoyl-CoA + O2 => (2E)-docosenoyl-CoA + H2O2 [RHEA:78571]
  eicosanoyl-CoA + O2 => (2E)-eicosenoyl-CoA + H2O2 [RHEA:78587]
  octadecanoyl-CoA + O2 => (2E)-octadecenoyl-CoA + H2O2 [RHEA:38971]
  hexadecanoyl-CoA + O2 => (2E)-hexadecenoyl-CoA + H2O2 [RHEA:40167] PMID:20195242
  tetradecanoyl-CoA + O2 => (2E)-tetradecenoyl-CoA + H2O2 [RHEA:40183]
  (13Z)-docosenoyl-CoA + O2 => (2E,13Z)-docosadienoyl-CoA + H2O2 [RHEA:83059]
  (11Z)-eicosenoyl-CoA + O2 => (2E,11Z)-eicosadienoyl-CoA + H2O2 [RHEA:86155]
  (9Z)-octadecenoyl-CoA + O2 => (2E,9Z)-octadecadienoyl-CoA + H2O2 [RHEA:86167]
  (7Z)-hexadecenoyl-CoA + O2 => (2E,7Z)-hexadecadienoyl-CoA + H2O2 [RHEA:86487]
  (5Z)-tetradecenoyl-CoA + O2 => (2E,5Z)-tetradecadienoyl-CoA + H2O2 [RHEA:86591]
  (11Z)-docosenoyl-CoA(4-) + O2 => (2E,11Z)-docosadienoyl-CoA + H2O2 [RHEA:86107]
  (9Z)-eicosenoyl-CoA + O2 => (2E,9Z)-eicosadienoyl-CoA + H2O2 [RHEA:87099]
  (7Z)-octadecenoyl-CoA + O2 => (2E,7Z)-octadecadienoyl-CoA + H2O2 [RHEA:87103]
  (5Z)-hexadecenoyl-CoA + O2 => (2E,5Z)-hexadecadienoyl-CoA + H2O2 [RHEA:87107]
  (4Z,7Z,10Z,13Z,16Z)-docosapentaenoyl-CoA + O2 => (2E,4Z,7Z,10Z,13Z,16Z)-docosahexaenoyl-CoA + H2O2 [RHEA:84735]
  (4Z,7Z,10Z,13Z,16Z,19Z)-docosahexaenoyl-CoA + O2 => (2E,4Z,7Z,10Z,13Z,16Z,19Z)-docosaheptaenoyl-CoA + H2O2 [RHEA:84211]
  (5Z,8Z,11Z,14Z)-eicosatetraenoyl-CoA + O2 => (2E,5Z,8Z,11Z,14Z)-eicosatetraenoyl-CoA + H2O2 [RHEA:84859]
  (5Z,8Z,11Z,14Z,17Z)-eicosapentaenoyl-CoA + O2 => (2E,5Z,8Z,11Z,14Z,17Z)-eicosahexaenoyl-CoA + H2O2 [RHEA:69643]
  (6Z,9Z,12Z)-octadecatrienoyl-CoA + O2 => (2E,6Z,9Z,12Z)-octadecatetraenoyl-CoA + H2O2 [RHEA:84907]
  (6Z,9Z,12Z,15Z)-octadecatetraenoyl-CoA + O2 => (2E,6Z,9Z,12Z,15Z)-octadecapentaenoyl-CoA + H2O2 [RHEA:84723]
  (4Z,7Z,10Z)-hexadecatrienoyl-CoA + O2 => (2E,4Z,7Z,10Z)-hexadecatetraenoyl-CoA + H2O2 [RHEA:84911]
  (4Z,7Z,10Z,13Z)-hexadecatetraenoyl-CoA + O2 => (2E,4Z,7Z,10Z,13Z)-hexadecapentaenoyl-CoA + H2O2 [RHEA:84727]
  (5Z,8Z,11Z)-tetradecatrienoyl-CoA + O2 => (2E,5Z,8Z,11Z)-tetradecatetraenoyl-CoA + H2O2 [RHEA:84731]
  a medium-chain 2,3-saturated fatty acyl-CoA + O2 => a medium-chain (2E)-enoyl-CoA + H2O2 [RHEA:78855]
  dodecanoyl-CoA + O2 => (2E)-dodecenoyl-CoA + H2O2 [RHEA:40171]
  decanoyl-CoA + O2 => (2E)-decenoyl-CoA + H2O2 [RHEA:40179]
  octanoyl-CoA + O2 => (2E)-octenoyl-CoA + H2O2 [RHEA:40175]
  hexanoyl-CoA + O2 => (2E)-hexenoyl-CoA + H2O2 [RHEA:40311]
  hexadecanedioyl-CoA + O2 => (2E)-hexadecenedioyl-CoA + H2O2 [RHEA:40275]
  glutaryl-CoA + O2 => (2E)-glutaconyl-CoA + H2O2 [RHEA:40315]
  Cofactors: FAD
  Location: Peroxisome
  Evidence for the pathway: experimental (PMID:11855929, PMID:20195242)
Member: Peroxisomal acyl-coenzyme A oxidase 2, gene Acox2, UniProt Q9QXD1, EC 1.3.3.6
  a 2,3-saturated acyl-CoA + O2 => a (2E)-enoyl-CoA + H2O2 [RHEA:38959] PMID:40963015
  isopentadecanoyl-CoA + O2 => (2E)-13-methyltetradecenoyl-CoA + H2O2 [RHEA:86699] PMID:40963015
  isoheptadecanoyl-coA + O2 => (2E)-15-methylhexadecenoyl-CoA + H2O2 [RHEA:86619] PMID:40963015
  (2S)-pristanoyl-CoA + O2 => (2E)-pristenoyl-CoA + H2O2 [RHEA:40459]
  (25S)-3alpha,7alpha,12alpha-trihydroxy-5beta-cholestan-26-oyl-CoA + O2 => (24E)-3alpha,7alpha,12alpha-trihydroxy-5beta-cholest-24-en-26-oyl-CoA + H2O2 [RHEA:46728]
  decanoyl-CoA + O2 => (2E)-decenoyl-CoA + H2O2 [RHEA:40179]
  hexadecanoyl-CoA + O2 => (2E)-hexadecenoyl-CoA + H2O2 [RHEA:40167]
  Cofactors: FAD
  Location: Peroxisome
  Function: Involved in peroxisomal beta-oxidation of branched-chain fatty acids (BCFAs) and bile acids intermediates. Catalyzes the initial and rate-limiting dehydrogenation step that removes two hydrogen molecules and introduces a trans double bond between the alpha and beta carbons of the acyl CoA molecules while generating hydrogen peroxide as a by-product. Oxidizes its substrates in a stereospecific way and can only desaturate isomers carrying (2S)-methyl groups (PubMed:40963015). In brown adipose tissue peroxisomes, mediates beta-oxidation of monomethyl branched-chain fatty acids with iso configuration (mmBCFAs) as part of a substrate synthesis and oxidation cycle fueled by FASN-dependent de novo mmBCFA synthesis. The mmBCFA catabolism is coupled to AMPK activation and mitochondrial ATP production as a thermogenic adaptation mechanism to maintain the body temperature in cold environment (PubMed:40963015). Metabolizes multi-methyl-branched fatty acyl-CoA esters such as (2S)-pristanoyl-CoA, displaying redundancy with ACOX3 (By similarity). In the liver, mediates side-chain beta-oxidation of C27 bile acyl-CoA intermediates carrying a (25S)-methyl group to yield 24,25-trans unsaturated derivatives as part of peroxisomal bile acid synthesis pathway (By similarity). Can oxidize straight-chain fatty acyl CoAs such as C10-CoA and C16-CoA with low efficiency (By similarity).
  Evidence for the pathway: curator inference (PMID:40963015)
Member: Peroxisomal acyl-coenzyme A oxidase 3, gene Acox3, UniProt Q9EPL9, EC 1.3.3.6
  a 2,3-saturated acyl-CoA + O2 => a (2E)-enoyl-CoA + H2O2 [RHEA:38959]
  (2S)-pristanoyl-CoA + O2 => (2E)-pristenoyl-CoA + H2O2 [RHEA:40459]
  decanoyl-CoA + O2 => (2E)-decenoyl-CoA + H2O2 [RHEA:40179]
  hexadecanoyl-CoA + O2 => (2E)-hexadecenoyl-CoA + H2O2 [RHEA:40167]
  tetracosanoyl-CoA + O2 => (2E)-tetracosenoyl-CoA + H2O2 [RHEA:40319]
  hexadecanedioyl-CoA + O2 => (2E)-hexadecenedioyl-CoA + H2O2 [RHEA:40275]
  Cofactors: FAD
  Location: Peroxisome
  Evidence for the pathway: by similarity
